# Familial hyperinsulinemic hypoglycemia
KEGG disease H01267
Category: Inherited metabolic disorder

Familial hyperinsulinemic hypoglycemia (HHF) is the most common cause of persistent hypoglycemia in infancy. Recent studies on the molecular basis of the disease have disclosed specific genetic defects in the regulation of insulin secretion. Seven different loci have been associated with hyperinsulinism: ABCC8, KCNJ11, HADHSC, GCK, GLUD1, SLC16A1, and INSR. Mutations of these loci have significant differences in phenotype and inheritance pattern. The most common genes associated with hyperinsulinism, involve the ABCC8 and KCNJ11 genes that encode the two subunits of the beta-cell ATP-dependent potassium channel. Recessive mutations of these genes cause a severe form of neonatal hypoglycemia that frequently requires near-total pancreatectomy. Diazoxide, a drug that acts as an agonist of the ATP-dependent potassium channel to suppress insulin secretion, is effective in defects associated with mutations of GLUD1 and HADHSC. Diazoxide is often ineffective in mutations of the ATP- dependent potassium channel and may not adequately control hypoglycemia in GCK or SLC16A1 mutations.

Genes
(HHF1/ LIH) ABCC8 (ATP binding cassette subfamily C member 8)
(HHF2) KCNJ11 (potassium inwardly rectifying channel subfamily J member 11)
(HHF3) GCK (glucokinase)
(HHF4) HADH (hydroxyacyl-CoA dehydrogenase)
(HHF5) INSR (insulin receptor)
(HHF6) GLUD1 (glutamate dehydrogenase 1)
(HHF7) SLC16A1 (solute carrier family 16 member 1)
(HHF8) SLC25A36 (solute carrier family 25 member 36)

Pathways
Insulin signaling pathway (hsa04910)
Insulin secretion (hsa04911)
Carbon metabolism (hsa01200)
Type II diabetes mellitus (hsa04930)
ABC transporters (hsa02010)

Networks
Hormone/cytokine signaling (nt06325)
Efferocytosis (nt06535)

Drugs
Diazoxide

Parent group
Secondary hyperammonemia

Classification
Human diseases in ICD-11 classification > 05 Endocrine, nutritional or metabolic diseases > Endocrine diseases > Other disorders of glucose regulation or pancreatic internal secretion > 5A45  Persistent hyperinsulinaemic hypoglycaemia of infancy
Pathway-based classification of diseases > Cellular processes > nt06535  Efferocytosis
Pathway-based classification of diseases > Endocrine system > nt06325  Hormone/cytokine signaling

Comment
Leucine-induced hypoglycemia (LIH)

Cross-references
ICD-11: 5A45
MeSH: D044903
OMIM: 256450 240800 601820 602485 609975 609968 606762 610021 620211

References
Lheureux PE et al. Bench-to-bedside review: Antidotal treatment of sulfonylurea-induced hypoglycaemia with octreotide. Crit Care 9:543-9 (2005) PMID:16356235 [Drug]
Palladino AA and Stanley CA. Nesidioblastosis no longer! It's all about genetics. J Clin Endocrinol Metab 96:617-9 (2011) PMID:21378225 [Description]
Suchi M et al. Molecular and immunohistochemical analyses of the focal form of congenital hyperinsulinism. Mod Pathol 19:122-9 (2006) PMID:16357843 [HHF1/2]
Magge SN et al. Familial leucine-sensitive hypoglycemia of infancy due to a dominant mutation of the beta-cell sulfonylurea receptor. J Clin Endocrinol Metab 89:4450-6 (2004) PMID:15356046 [LIH]
Glaser B et al. Familial hyperinsulinism caused by an activating glucokinase mutation. N Engl J Med 338:226-30 (1998) PMID:9435328 [HHF3]
Clayton PT et al. Hyperinsulinism in short-chain L-3-hydroxyacyl-CoA dehydrogenase deficiency reveals the importance of beta-oxidation in insulin secretion. J Clin Invest 108:457-65 (2001) PMID:11489939 [HHF4]
Hojlund K et al. A novel syndrome of autosomal-dominant hyperinsulinemic hypoglycemia linked to a mutation in the human insulin receptor gene. Diabetes 53:1592-8 (2004) PMID:15161766 [HHF5]
Stanley CA et al. Hyperinsulinism and hyperammonemia in infants with regulatory mutations of the glutamate dehydrogenase gene. N Engl J Med 338:1352-7 (1998) PMID:9571255 [HHF6]
Otonkoski T et al. Physical exercise-induced hypoglycemia caused by failed silencing of monocarboxylate transporter 1 in pancreatic beta cells. Am J Hum Genet 81:467-74 (2007) PMID:17701893 [HHF7]
Jasper L et al. Uridine Treatment of the First Known Case of SLC25A36 Deficiency. Int J Mol Sci 22:ijms22189929 (2021) PMID:34576089 [HHF8]
